probable porin (PA1025); also called opdD

Organism: Pseudomonas aeruginosa PAO1
Location: Outer Membrane
General function: transport
Specific function: porin activity